benzoate degradation II (aerobic and anaerobic)

Organisms with evidence: Arabidopsis thaliana, Aromatoleum evansii, Rhodopseudomonas palustris, Rhodopseudomonas palustris CGA009, Thauera aromatica
Source: MetaCyc

Identifier: PWY-283
Synonyms: benzoic acid degradation
Pathway class: Benzoate Degradation
Expected taxonomic range: Bacteria

Reaction steps:
1. benzoate + coenzyme A + ATP => benzoyl-CoA + diphosphate + AMP (EC 6.2.1.25; BENZOATE--COA-LIGASE-RXN)
   enzyme: benzoate-CoA ligase [Arabidopsis thaliana], encoded by AT1G65880 (At1g65880)
   enzyme: benzoate-CoA ligase [Azoarcus evansii], encoded by bzda (Q8VUF1), GI:23664434 (Q84HI0)
   enzyme: benzoate-CoA ligase, gene not recorded
   enzyme: benzoate-CoA ligase [Rhodopseudomonas palustris], encoded by badA (Q59760); cofactors: Mg2+; inhibited by benzoyl-CoA; located in cytosol
   enzyme: benzoate-CoA ligase [Rhodopseudomonas palustris], encoded by hbaA (RPA0669)
   enzyme: benzoate-CoA ligase [Thauera aromatica], encoded by bcla (Q8GQN9)
   enzyme: benzoate-CoA ligase, gene not recorded; cofactors: Mn2+, Mg2+

Genes (6): AT1G65880, bzda, badA, GI:23664434, hbaA, bcla
